Pathway: protoporphyrin-IX biosynthesis
Organism: Sphingopyxis alaskensis (strain DSM 13593 / LMG 18877 / RB2256) (Sphingomonas alaskensis)

Class: Porphyrin-containing compound metabolism

Sub-pathway: coproporphyrinogen-III from 5-aminolevulinate
Step 2 of 4: Porphobilinogen deaminase, gene hemC (Sala_2876), UniProt Q1GP41, EC 2.5.1.61
  4 porphobilinogen + H2O = hydroxymethylbilane + 4 NH4(+) [RHEA:13185]
  Cofactors: dipyrromethane
  Function: Tetrapolymerization of the monopyrrole PBG into the hydroxymethylbilane pre-uroporphyrinogen in several discrete steps.
  Evidence for the pathway: by sequence model
Step 4 of 4: Uroporphyrinogen decarboxylase, gene hemE (Sala_2843), UniProt Q1GP74, EC 4.1.1.37
  uroporphyrinogen III + 4 H(+) = coproporphyrinogen III + 4 CO2 [RHEA:19865]
  Location: Cytoplasm
  Function: Catalyzes the decarboxylation of four acetate groups of uroporphyrinogen-III to yield coproporphyrinogen-III.
  Evidence for the pathway: by sequence model
